Tropane, piperidine and pyridine alkaloid biosynthesis
KEGG reference pathway map00960
Class: Metabolism > Biosynthesis of other secondary metabolites

Reactions
* Putrescine => sym-Homospermidine. Reaction R00018: 2 Putrescine <=> sym-Homospermidine + Ammonia [EC 2.5.1.44]. Catalysed by homospermidine synthase (hss, K00808).
* Reaction R06724: sym-Homospermidine <=> Trachelanthamidine.
* Reaction R06725: Trachelanthamidine <=> Retronecine.
* L-Isoleucine + Retronecine => Senecionine. Reaction R06726: Retronecine + 2 L-Isoleucine <=> Senecionine.
* Senecionine => Senecionine N-oxide. Reaction R07373: Senecionine + NADPH + H+ + Oxygen <=> Senecionine N-oxide + NADP+ + H2O [EC 1.14.13.101]. Catalysed by senecionine N-oxygenase (SNO, K13608).
* L-Lysine => L-2-Aminoadipate 6-semialdehyde. Reaction R00446: L-Lysine + NAD+ + H2O <=> L-2-Aminoadipate 6-semialdehyde + NADH + Ammonia + H+ [EC 1.4.1.18]. Catalysed by lysine 6-dehydrogenase (lysDH, K19064).
* L-2-Aminoadipate 6-semialdehyde => (S)-2,3,4,5-Tetrahydropyridine-2-carboxylate. Reaction R02317: (S)-2,3,4,5-Tetrahydropyridine-2-carboxylate + H2O <=> L-2-Aminoadipate 6-semialdehyde [EC 1.2.1.31, 1.4.1.18]. Catalysed by lysine 6-dehydrogenase (lysDH, K19064).
* Reaction R08414: (S)-2,3,4,5-Tetrahydropyridine-2-carboxylate <=> L-Pipecolate.
* Reaction R08415: L-Pipecolate <=> 1-Indolizidinone.
* Reaction R08416: 1-Indolizidinone <=> Swainsonine.
* Reaction R08417: 1-Indolizidinone <=> Slaframine.
* L-Lysine => 6-Amino-2-oxohexanoate. Reaction R00447: L-Lysine + Oxygen + H2O <=> 6-Amino-2-oxohexanoate + Ammonia + Hydrogen peroxide [EC 1.4.3.14]. Enzyme: L-lysine oxidase.
* Links 6-Amino-2-oxohexanoate and Delta1-Piperideine-2-carboxylate. Reaction R04175: 6-Amino-2-oxohexanoate <=> Delta1-Piperideine-2-carboxylate + H2O. Non-enzymatic.
* Delta1-Piperideine-2-carboxylate => L-Pipecolate. Reaction R02201: L-Pipecolate + NAD+ <=> Delta1-Piperideine-2-carboxylate + NADH + H+ [EC 1.5.1.1]. Catalysed by 1-piperideine-2-carboxylate/1-pyrroline-2-carboxylate reductase [NAD(P)H] (lhpI, K19743). Genes: Arabidopsis AT5G52810.
* Delta1-Piperideine-2-carboxylate => L-Pipecolate. Reaction R02203: L-Pipecolate + NADP+ <=> Delta1-Piperideine-2-carboxylate + NADPH + H+ [EC 1.5.1.1, 1.5.1.21]. Catalysed by delta1-piperideine-2-carboxylate reductase (dpkA, lhpD, K13609); 1-piperideine-2-carboxylate/1-pyrroline-2-carboxylate reductase [NAD(P)H] (lhpI, K19743). Genes: Arabidopsis AT5G52810.
* L-Lysine <=> Cadaverine. Reaction R00462: L-Lysine <=> Cadaverine + CO2 [EC 4.1.1.18]. Catalysed by lysine decarboxylase (ldcC, cadA, K01582). Genes: E. coli ldcC, cadA.
* Cadaverine => 5-Aminopentanal. Reaction R06740: Cadaverine + H2O + Oxygen <=> 5-Aminopentanal + Ammonia + Hydrogen peroxide [EC 1.4.3.21]. Catalysed by primary-amine oxidase (AOC3, AOC2, K00276). Genes: human AOC2, AOC3; Arabidopsis AT1G31670, AT1G31690, AT1G31710, CuAO1, AT2G42490, AT3G43670, AT4G12290, AO1; E. coli tynA.
* Reaction R06741: 5-Aminopentanal <=> Piperideine.
* Piperideine + Nicotinate => Anabasine. Reaction R05128: Anabasine + CO2 <=> Piperideine + Nicotinate.
* Reaction R06743: Anabasine <=> Anatalline.
* Piperideine => Pelletierine. Reaction R05129: Piperideine + Acetoacetyl-CoA + H2O <=> Pelletierine + CoA + CO2.
* Pelletierine => L-(+)-Anaferine. Reaction R05130: Piperideine + Pelletierine <=> L-(+)-Anaferine.
* Reaction R05131: Pelletierine <=> N-Methylpelletierine.
* Reaction R08425: N-Methylpelletierine <=> Pseudopelletierine.
* Links Piperideine and (-)-Sedamine. Reaction R08422: Piperideine + trans-Cinnamate <=> (-)-Sedamine.
* Links Piperideine and Lobelanine. Reaction R08423: Piperideine + trans-Cinnamate + Benzoyl-CoA <=> Lobelanine + CoA.
* Reaction R08424: Lobelanine <=> Lobeline.
* Reaction R09052: Piperideine <=> Piperidine.
* Piperidine => Piperine. Reaction R03994: (E,E)-Piperoyl-CoA + Piperidine <=> CoA + Piperine [EC 2.3.1.145]. Catalysed by piperidine N-piperoyltransferase (PS, K28805).
* Reaction R08418: Cadaverine <=> Lupinine.
* Reaction R08419: Cadaverine <=> (-)-Sparteine.
* Reaction R08420: (-)-Sparteine <=> Cytisine.
* Links Cadaverine and 17-Oxosparteine. Reaction R09048: 3 Cadaverine + 4 Pyruvate <=> 17-Oxosparteine + 4 L-Alanine + 3 H2O.
* Reaction R09049: 17-Oxosparteine <=> Lupanine.
* Reaction R09050: Lupanine <=> 13-Hydroxylupanine.
* 13-Hydroxylupanine => 13-(2-Methylcrotonoyl)oxylupanine. Reaction R04205: 2-Methylbut-2-enoyl-CoA + 13-Hydroxylupanine <=> CoA + 13-(2-Methylcrotonoyl)oxylupanine [EC 2.3.1.93]. Catalysed by 13-hydroxylupinine O-tigloyltransferase (HMT, K13610).
* L-Phenylalanine <=> Phenylpyruvate. Reaction R00692: L-Phenylalanine + Pyruvate <=> Phenylpyruvate + L-Alanine [EC 2.6.1.58]. Catalysed by aromatic amino acid aminotransferase II (ARO9, K05821). Genes: budding yeast ARO9.
* Phenylpyruvate => Phenyllactate. Reaction R01370: Phenyllactate + NAD+ <=> Phenylpyruvate + NADH + H+ [EC 1.1.1.110, 1.1.1.237]. Catalysed by hydroxyphenylpyruvate reductase (HPPR, K18606).
* Phenyllactate => (R)-Phenyllactyl-CoA. Reaction R07796: (E)-Cinnamoyl-CoA + Phenyllactate <=> trans-Cinnamate + (R)-Phenyllactyl-CoA [EC 2.8.3.17]. Catalysed by cinnamoyl-CoA:phenyllactate CoA-transferase (fldA, K13607).
* Phenyllactate => Phenyllactylglucose. Reaction R12916: Phenyllactate + UDP-glucose <=> Phenyllactylglucose + UDP [EC 2.4.1.399, 2.4.1.-]. Catalysed by phenyllactate glucosyltransferase (UGT1, K25582).
* Phenyllactylglucose + Tropine => Littorine. Reaction R08432: Tropine + Phenyllactylglucose <=> Littorine + D-Glucose [EC 2.4.1.400, 2.3.1.-]. Catalysed by littorine synthase (LS, K25583).
* Littorine => Hyoscyamine aldehyde. Reaction R12954: Littorine + [Reduced NADPH---hemoprotein reductase] + Oxygen <=> Hyoscyamine aldehyde + [Oxidized NADPH---hemoprotein reductase] + 2 H2O [EC 1.14.14.195]. Catalysed by littorine mutase (CYP80F1, K25584).
* Reaction R08434: Hyoscyamine aldehyde <=> L-Hyoscyamine. Catalysed by hyoscyamine dehydrogenase (HDH, K25998).
* L-Hyoscyamine => (6S)-Hydroxyhyoscyamine. Reaction R03812: L-Hyoscyamine + 2-Oxoglutarate + Oxygen <=> (6S)-Hydroxyhyoscyamine + Succinate + CO2 [EC 1.14.11.11]. Catalysed by hyoscyamine (6S)-dioxygenase / 6beta-hydroxyhyoscyamine epoxidase (H6H, K12692).
* (6S)-Hydroxyhyoscyamine => Scopolamine. Reaction R03737: (6S)-Hydroxyhyoscyamine + 2-Oxoglutarate + Oxygen <=> Scopolamine + Succinate + CO2 + H2O [EC 1.14.20.13]. Catalysed by hyoscyamine (6S)-dioxygenase / 6beta-hydroxyhyoscyamine epoxidase (H6H, K12692).
* Phenylpyruvate => Phenyllactate. Reaction R01371: Phenyllactate + NADP+ <=> Phenylpyruvate + NADPH + H+ [EC 1.1.1.237]. Catalysed by hydroxyphenylpyruvate reductase (HPPR, K18606).
* L-Phenylalanine <=> Phenylpyruvate. Reaction R00694: L-Phenylalanine + 2-Oxoglutarate <=> Phenylpyruvate + L-Glutamate [EC 2.6.1.1, 2.6.1.5, 2.6.1.57, 2.6.1.9]. Catalysed by aspartate aminotransferase, chloroplastic (ASP5, K00811); aspartate aminotransferase (aspB, K00812); aspartate aminotransferase (aspC, K00813); tyrosine aminotransferase (TAT, K00815); histidinol-phosphate aminotransferase (hisC, K00817); aromatic-amino-acid transaminase (tyrB, K00832); aromatic amino acid aminotransferase I / 2-aminoadipate transaminase (ARO8, K00838); aromatic amino acid aminotransferase II (ARO9, K05821); aspartate aminotransferase (yhdR, K11358); aspartate aminotransferase, cytoplasmic (GOT1, AAT2, K14454); aspartate aminotransferase, mitochondrial (GOT2, K14455); bifunctional aspartate aminotransferase and glutamate/aspartate-prephenate aminotransferase (PAT, AAT, K15849). Genes: human TAT, GOT1L1, GOT1, GOT2; budding yeast HIS5, ARO8, ARO9, AAT2, AAT1; Arabidopsis ASP5, TAT3, AT4G23590, AT4G28410, AT4G28420, AT5G36160, TAT7, HISN6B, HPA1, ASP4, ASP3, ASP2, ASP1, AAT; E. coli aspC, hisC, tyrB.
* Putrescine => N-Methylputrescine. Reaction R01153: S-Adenosyl-L-methionine + Putrescine <=> S-Adenosyl-L-homocysteine + N-Methylputrescine [EC 2.1.1.53]. Catalysed by putrescine N-methyltransferase (PMT, K05353).
* N-Methylputrescine => 1-Methylpyrrolinium. Reaction R04027: N-Methylputrescine + Oxygen + H+ <=> 1-Methylpyrrolinium + Hydrogen peroxide + Ammonia [EC 1.4.3.21]. Catalysed by primary-amine oxidase (AOC3, AOC2, K00276). Genes: human AOC2, AOC3; Arabidopsis AT1G31670, AT1G31690, AT1G31710, CuAO1, AT2G42490, AT3G43670, AT4G12290, AO1; E. coli tynA.
* 1-Methylpyrrolinium + Nicotinate => Nicotine. Reaction R02861: Nicotine + CO2 + H+ <=> 1-Methylpyrrolinium + Nicotinate.
* Reaction R06738: Nicotine <=> Nornicotine. Catalysed by nicotine N-demethylase (CYP82E, K25580).
* 1-Methylpyrrolinium => Hygrine. Reaction R06732: 4-(1-Methyl-2-pyrrolidinyl)-3-oxobutanoate <=> Hygrine + CO2. Non-enzymatic.
* Hygrine => Tropinone. Reaction R06733: 4-(1-Methyl-2-pyrrolidinyl)-3-oxobutanoate <=> Tropinone. Catalysed by ecgonone synthase (CYP82M3, K25581).
* Tropinone => Tropine. Reaction R02832: Tropine + NADP+ <=> Tropinone + NADPH + H+ [EC 1.1.1.206]. Catalysed by tropinone reductase I (TR1, K08081). Genes: Arabidopsis AT1G07440, AT1G07450, AT2G29150, AT2G29260, AT2G29290, AT2G29300, AT2G29310, AT2G29320, TRI, AT2G29340, SAG13, AT2G29360, AT2G29370, AT2G30670, AT5G06060.
* Tropate + Tropine => Atropine. Reaction R03563: Atropine + H2O <=> Tropine + Tropate [EC 3.1.1.10]. Enzyme: tropinesterase.
* Tropine => Acetyltropine. Reaction R06735: Acetyl-CoA + Tropine <=> CoA + Acetyltropine [EC 2.3.1.185]. Enzyme: tropine acyltransferase.
* Tropinone => Pseudotropine. Reaction R06734: Tropinone + NADPH + H+ <=> Pseudotropine + NADP+ [EC 1.1.1.236]. Catalysed by tropinone reductase II (TR2, K05354).
* Pseudotropine => Acetylpseudotropine. Reaction R06736: Acetyl-CoA + Pseudotropine <=> CoA + Acetylpseudotropine [EC 2.3.1.186]. Enzyme: pseudotropine acyltransferase.
* Reaction R06737: Pseudotropine <=> Calystegin A3.
* Links Nicotinate and N-Methylnicotinate. Reaction R01721: S-Adenosyl-L-methionine + Nicotinate <=> S-Adenosyl-L-homocysteine + N-Methylnicotinate [EC 2.1.1.7]. Catalysed by nicotinate N-methyltransferase (NANMT, K28670). Genes: Arabidopsis AT3G53140.
* trans-Cinnamate => Tropate. Reaction R06744: L-Phenylalanine <=> Tropate.
* Nicotinate => Anatabine. Reaction R06779: Nicotinate + 3,6-Dihydropyridine <=> Anatabine + CO2.
* Reaction R08426: Nicotinate <=> 3,6-Dihydronicotinic acid.
* Reaction R09051: 3,6-Dihydronicotinic acid <=> 3,6-Dihydropyridine.
* Nicotinate => Methyl nicotinate. Reaction R13500: S-Adenosyl-L-methionine + Nicotinate <=> S-Adenosyl-L-homocysteine + Methyl nicotinate [EC 2.1.1.401]. Catalysed by nicotinate methyltransferase (NaMT1, K28302). Genes: Arabidopsis NAMT1.
* Malonyl-CoA => 3-Oxoglutarate. Reaction R13516: 2 Malonyl-CoA + H2O <=> 3-Oxoglutarate + 2 CoA + CO2 [EC 2.3.1.333]. Catalysed by 3-oxoglutarate synthase (K28318).
* 4-(1-Methyl-2-pyrrolidinyl)-3-oxobutanoate => Ecgonone. Reaction R13546: 4-(1-Methyl-2-pyrrolidinyl)-3-oxobutanoate + [Reduced NADPH---hemoprotein reductase] + Oxygen <=> Ecgonone + [Oxidized NADPH---hemoprotein reductase] + 2 H2O [EC 1.14.14.194]. Catalysed by ecgonone synthase (CYP82M3, K25581); ecgonone synthase (CYP81AN15, K28354).
* Ecgonone => Ecgonone methyl ester. Reaction R13502: S-Adenosyl-L-methionine + Ecgonone <=> S-Adenosyl-L-homocysteine + Ecgonone methyl ester [EC 2.1.1.403]. Catalysed by methylecgonone synthase (MT4, K28316).
* Ecgonone methyl ester => Ecgonine methyl ester. Reaction R10114: Ecgonine methyl ester + NADP+ <=> Ecgonone methyl ester + NADPH + H+ [EC 1.1.1.334]. Catalysed by methylecgonone reductase (MecgoR, K19651).
* Ecgonine methyl ester => Ecgonine. Reaction R06729: Ecgonine methyl ester + H2O <=> Ecgonine + Methanol [EC 3.1.1.-].
* Reaction R06730: Ecgonine <=> Pseudoecgonine [EC 5.1.-.-].
* Pseudoecgonine => Pseudoecgonyl-CoA. Reaction R06731: Pseudoecgonine + ATP + CoA <=> Pseudoecgonyl-CoA + AMP [EC 6.2.1.-].
* Ecgonine methyl ester => Cocaine. Reaction R08430: Ecgonine methyl ester + Benzoyl-CoA <=> Cocaine + CoA [EC 2.3.1.334, 2.3.1.-]. Catalysed by cocaine synthase (K28301).
* Cocaine => Ecgonine methyl ester. Reaction R06728: Cocaine + H2O <=> Ecgonine methyl ester + Benzoate [EC 3.1.1.1, 3.1.1.84]. Enzyme: carboxylesterase.
* Reaction R08427: 4-(1-Methyl-2-pyrrolidinyl)-3-oxobutanoate + 1-Methylpyrrolinium <=> Cuscohygrine + CO2 + H+. Non-enzymatic.
* Reaction R13543: Ecgonone <=> Tropinone + CO2. Non-enzymatic.
* Reaction R13544: 1-Methylpyrrolinium + 3-Oxoglutarate <=> 4-(1-Methyl-2-pyrrolidinyl)-3-oxobutanoate + CO2 + H+. Non-enzymatic.

Other compounds on the map
* Cuscohygrine (C06521)

Related pathways
* Lysine biosynthesis (map00300)
* Arginine and proline metabolism (map00330)
* Phenylalanine metabolism (map00360)
* Phenylalanine, tyrosine and tryptophan biosynthesis (map00400)
* Nicotinate and nicotinamide metabolism (map00760)
* Biotin metabolism (map00780)
* Local analgesics (map07015)

Cross-references
* UMBBD: caf caf2
